Organism: Synechocystis sp. (strain ATCC 27184 / PCC 6803 / Kazusa)

Member: Geranylgeranyl diphosphate reductase, gene chlP (sll1091), UniProt Q55087, EC 1.3.1.83
  geranylgeranyl diphosphate + 3 NADPH + 3 H(+) => phytyl diphosphate + 3 NADP(+) [RHEA:26229] PMID:15694347
  Function: Catalyzes the reduction of geranylgeranyl diphosphate to phytyl diphosphate, providing phytol for both tocopherol and chlorophyll a synthesis.
  Evidence for the pathway: experimental (PMID:15694347)
Member: 2-methyl-6-phytyl-1,4-hydroquinone methyltransferase, gene sll0418, UniProt P74388, EC 2.1.1.295
  2-methyl-6-phytyl-1,4-benzene-1,4-diol + S-adenosyl-L-methionine = 2,3-dimethyl-6-phytylbenzene-1,4-diol + S-adenosyl-L-homocysteine + H(+) [RHEA:37979] PMID:11821038
  2-methyl-6-(all-trans-nonaprenyl)benzene-1,4-diol + S-adenosyl-L-methionine = plastoquinol-9 + S-adenosyl-L-homocysteine + H(+) [RHEA:37999] PMID:11821038
  6-geranylgeranyl-2-methylbenzene-1,4-diol + S-adenosyl-L-methionine = 6-geranylgeranyl-2,3-dimethylbenzene-1,4-diol + S-adenosyl-L-homocysteine + H(+) [RHEA:38007] PMID:11821038
  Evidence for the pathway: curator inference (PMID:11821038)
Member: Homogentisate phytyltransferase, gene slr1736, UniProt P73726, EC 2.5.1.115
  phytyl diphosphate + homogentisate + H(+) = 2-methyl-6-phytyl-1,4-benzene-1,4-diol + CO2 + diphosphate [RHEA:37975] PMID:12011362
  Location: Membrane; Multi-pass membrane protein
  Function: Involved in the synthesis of tocopherol (vitamin E) (PubMed:11418103, PubMed:11706191, PubMed:12011362). Catalyzes the condensation of homogentisate and phytyl diphosphate to form dimethylphytylhydrquinone (PubMed:12011362).
  Evidence for the pathway: curator inference
Member: Phytol kinase, gene vte5 (slr1652), UniProt P74653, EC 2.7.1.182
  phytol + CTP = phytyl phosphate + CDP + H(+) [RHEA:38055] PMID:16361393
  Location: Cell membrane; Multi-pass membrane protein
  Function: Catalyzes the CTP-dependent phosphorylation of phytol to phytylmonophosphate (PMP). Can also use UTP as an alternative phosphate donor, but not ATP or GTP. Is involved in tocopherol biosynthesis, via the utilization of phytol generated by chlorophyll degradation (PubMed:16361393). Also plays a significant but not critical role in the recycling of phytol for the biosynthesis of new chlorophyll molecules (PubMed:17499209).
  Evidence for the pathway: experimental (PMID:16361393)

Pathway: tocopherol biosynthesis (cofactor biosynthesis) in Synechocystis sp. (strain ATCC 27184 / PCC 6803 / Kazusa).
